Reaction: 5'-deoxyadenosine + H(+) + a PqqA peptide with linked Glu-Tyr residues + L-methionine = S-adenosyl-L-methionine + a PqqA peptide with an E-X-X-X-Y motif
Mass and charge balanced.
Compounds:
- 5'-deoxyadenosine (MNXM1103313; chebi:17319), C10H13N5O3, charge 0, SMILES C[C@H]1O[C@@H](N2C=NC3=C2N=CN=C3N)[C@H](O)[C@@H]1O
- H(+) (MNXM1; mnx:PROTON), H, charge 1, SMILES [H+]
- a PqqA peptide with linked Glu-Tyr residues (MNXM727713; metacycM:PqqA-Proteins-with-linked-Glu-Tyr), C20H19N5O8*5, charge -1, SMILES [*]N[C@H]1CC(C(=O)[O-])C2=C(O)C=CC(=C2)C[C@@H](C([*])=O)NC(=O)[C@H]([*])NC(=O)[C@H]([*])NC(=O)[C@H]([*])NC1=O
- L-methionine (MNXM738804; chebi:57844), C5H11NO2S, charge 0, SMILES CSCC[C@H]([NH3+])C(=O)[O-]
- S-adenosyl-L-methionine (MNXM1363767; chebi:59789), C15H23N6O5S, charge 1, SMILES C[S+](CC[C@H]([NH3+])C(=O)[O-])C[C@H]1O[C@@H](N2C=NC3=C2N=CN=C3N)[C@H](O)[C@@H]1O
- a PqqA peptide with an E-X-X-X-Y motif (MNXM732468; metacycM:PqqA-Proteins), C20H21N5O8*5, charge -1, SMILES [*]N[C@@H](CCC(=O)[O-])C(=O)N[C@@H]([*])C(=O)N[C@@H]([*])C(=O)N[C@@H]([*])C(=O)N[C@@H](CC1=CC=C(O)C=C1)C([*])=O

The same reaction in each source database:
- MetaCyc: S-adenosyl-L-methionine + a PqqA peptide with an E-X-X-X-Y motif => a PqqA peptide with linked Glu-Tyr residues + 5'-deoxyadenosine + L-methionine + H+

Names: PqqA peptide cyclase
EC numbers: 1.21.98.4 (PqqA peptide cyclase)
Source identifiers: MetaCyc RXN-11176
MetaNetX MNXR116761
